A biochemical reaction

[Equation]
2-Dehydro-3-deoxy-D-gluconate <=> D-Glyceraldehyde + Pyruvate

[Compounds]
- Pyruvate (C00022, C3H4O3)
- 2-Dehydro-3-deoxy-D-gluconate (C00204, C6H10O6)
- D-Glyceraldehyde (C00577, C3H6O3)

[Substrate-product pairs]
- Pyruvate / 2-Dehydro-3-deoxy-D-gluconate (RC00307)
- 2-Dehydro-3-deoxy-D-gluconate / D-Glyceraldehyde (RC00435)

[Pathways]
- Pentose phosphate pathway (map00030)
- Metabolic pathways (map01100)
- Microbial metabolism in diverse environments (map01120)
- Carbon metabolism (map01200)

[Modules]
- Non-phosphorylative Entner-Doudoroff pathway, gluconate/galactonate => glycerate (M00309)

The reaction described above: 2-dehydro-3-deoxy-D-gluconate D-glyceraldehyde-lyase (pyruvate-forming)
KEGG reaction R08570

[Enzymes]
- 2-dehydro-3-deoxy-D-gluconate aldolase (EC 4.1.2.51)
- 2-dehydro-3-deoxy-phosphogluconate/2-dehydro-3-deoxy-6-phosphogalactonate aldolase (EC 4.1.2.55)

[Orthologs]
- 2-dehydro-3-deoxy-phosphogluconate/2-dehydro-3-deoxy-6-phosphogalactonate aldolase (kdpgA, K11395)
- 2-dehydro-3-deoxy-D-gluconate aldolase (kdgA, K18127)

[Cross-references]
- RHEA: 35586
